9-cis-retinoic acid
Type: chemical
Organism: Homo sapiens
Identifier: CHEBI:50648

Targets:
9-cis-retinoic acid (chemical) up-regulates the activity of RAR (protein family) by chemical activation. PMID 18321241
9-cis-retinoic acid (chemical) up-regulates the activity of RARA by chemical activation. PMID 18321241
9-cis-retinoic acid (chemical) up-regulates the activity of RARB by chemical activation. PMID 18321241
9-cis-retinoic acid (chemical) up-regulates the activity of RARG by chemical activation. PMID 18321241
9-cis-retinoic acid (chemical) up-regulates the activity of RXR (protein family) by chemical activation. PMID 18321241
9-cis-retinoic acid (chemical) up-regulates the activity of RXRA by chemical activation. PMID 18321241
9-cis-retinoic acid (chemical) up-regulates the activity of RXRB by chemical activation. PMID 18321241
9-cis-retinoic acid (chemical) up-regulates the activity of RXRG by chemical activation. PMID 18321241
9-cis-retinoic acid (chemical) up-regulates the activity of FOXP3 by transcriptional regulation (indirect). PMID 18684916